Pathway: polypeptide chain elongation
Organism: Lachnoclostridium phytofermentans (strain ATCC 700394 / DSM 18823 / ISDg) (Clostridium phytofermentans)

Class: Protein biosynthesis

Member: Elongation factor P, gene efp (Cphy_2529), UniProt A9KMD6
  Location: Cytoplasm
  Function: Involved in peptide bond synthesis. Stimulates efficient translation and peptide-bond synthesis on native or reconstituted 70S ribosomes in vitro. Probably functions indirectly by altering the affinity of the ribosome for aminoacyl-tRNA, thus increasing their reactivity as acceptors for peptidyl transferase.
  Evidence for the pathway: by sequence model
